Organism: Escherichia coli (strain K12 / MC4100 / BW2952)

Member: Glycogen synthase, gene glgA (BWG_3121), UniProt C4ZVX9, EC 2.4.1.21
  [(1->4)-alpha-D-glucosyl](n) + ADP-alpha-D-glucose = [(1->4)-alpha-D-glucosyl](n+1) + ADP + H(+) [RHEA:18189]
  Evidence for the pathway: by sequence model
Member: Glucose-1-phosphate adenylyltransferase, gene glgC (BWG_3122), UniProt C4ZVY0, EC 2.7.7.27
  alpha-D-glucose 1-phosphate + ATP + H(+) = ADP-alpha-D-glucose + diphosphate [RHEA:12120]
  Regulation: Allosterically activated by fructose-1,6-bisphosphate (F16BP) and inhibited by AMP.
  Function: Involved in the biosynthesis of ADP-glucose, a building block required for the elongation reactions to produce glycogen. Catalyzes the reaction between ATP and alpha-D-glucose 1-phosphate (G1P) to produce pyrophosphate and ADP-Glc.
  Evidence for the pathway: by sequence model

Pathway: glycogen biosynthesis (glycan biosynthesis) in Escherichia coli (strain K12 / MC4100 / BW2952).
